Candidate Homo sapiens genes, from OCR of the figure and alias matching: CNP, GRB2, SKI, MSC

Caption: TGFβ, BMP and FGF signaling pathways in chondrocyte and osteoblast differentiation. (A) TGF-β ligands bind to TGFBR type 1 and 2 causing the phosphorylation of the receptors and of SMAD 2 and 3 proteins which interact with SMAD4. This complex accumulates in the nucleus and induces chondrogenesis and osteoblastogenesis but inhibits the last step of chondrocyte and osteoblast maturation. SMAD activity can be blocked by intracellular inhibitors like SKI and LEMD3. (B) BMP ligands bind to BMPR type 1 and 2 causing the phosphorylation of the receptors and of SMAD 1, 5 and 8 proteins which interact with SMAD4. This complex accumulates in the nucleus and induces chondrocyte proliferation and all the steps of osteoblast differentiation. GDF ligands and the NOGGIN antagonist also bind BMPR. (C) FGF ligands bind FGFR causing receptor transphosphorylation, the phosphorylation of the adaptor protein FRS2α and the activation of STAT1, PLCγ and GRB2. GRB2 in turn activates PI3K and MAPK proteins. Through these pathways, FGF promotes chondrocyte proliferation and differentiation in the first step of the development and it promotes osteoblast proliferation and differentiation. In contrast, in the later stages of development, it inhibits chondrocyte proliferation and differentiation. MAPK signaling, downstream of FGFR, can be negatively regulated by the CNP-NPR pathway.
Paper: Signaling Pathways in Bone Development and Their Related Skeletal Dysplasia. Alessandra Guasto, et al. Int J Mol Sci. 2021 May;22(9):4321. PMC8122623, F3
Pathway figure: Signaling Pathways in Bone Development and Their Related Skeletal Dysplasia
